lestaurtinib
Mus musculus, Comparative Toxicogenomics Database, MeSH C119379

Effects on cell and tissue processes:
- lestaurtinib results in increased positive regulation of cell death, in Mammary Glands, Animal, Cells, Cultured (PMID 25330770)
